Organism: Pseudomonas putida (strain ATCC 700007 / DSM 6899 / JCM 31910 / BCRC 17059 / LMG 24140 / F1)

Sub-pathway: (R)-lactate from methylglyoxal
Step 2 of 2: Hydroxyacylglutathione hydrolase, gene gloB (Pput_1721), UniProt A5W167, EC 3.1.2.6
  an S-(2-hydroxyacyl)glutathione + H2O = a 2-hydroxy carboxylate + glutathione + H(+) [RHEA:21864]
  Cofactors: Zn(2+)
  Function: Thiolesterase that catalyzes the hydrolysis of S-D-lactoyl-glutathione to form glutathione and D-lactic acid.
  Evidence for the pathway: by sequence model

Pathway: methylglyoxal degradation (secondary metabolite metabolism) in Pseudomonas putida (strain ATCC 700007 / DSM 6899 / JCM 31910 / BCRC 17059 / LMG 24140 / F1).
